Pathway: L-tryptophan biosynthesis
Organism: Mycobacteroides abscessus (strain ATCC 19977 / DSM 44196 / CCUG 20993 / CIP 104536 / JCM 13569 / NCTC 13031 / TMC 1543 / L948) (Mycobacterium abscessus)

Class: Amino-acid biosynthesis

Sub-pathway: L-tryptophan from chorismate
Step 3 of 5: Phosphoribosyl isomerase A, gene priA (MAB_2666c), UniProt B1MBX5, EC 5.3.1.16, 5.3.1.24
  1-(5-phospho-beta-D-ribosyl)-5-[(5-phospho-beta-D-ribosylamino)methylideneamino]imidazole-4-carboxamide = 5-[(5-phospho-1-deoxy-D-ribulos-1-ylimino)methylamino]-1-(5-phospho-beta-D-ribosyl)imidazole-4-carboxamide [RHEA:15469]
  N-(5-phospho-beta-D-ribosyl)anthranilate = 1-(2-carboxyphenylamino)-1-deoxy-D-ribulose 5-phosphate [RHEA:21540]
  Location: Cytoplasm
  Function: Involved in both the histidine and tryptophan biosynthetic pathways.
  Evidence for the pathway: by sequence model
Step 4 of 5: Indole-3-glycerol phosphate synthase, gene trpC (MAB_2645c), UniProt B1MBV4, EC 4.1.1.48
  1-(2-carboxyphenylamino)-1-deoxy-D-ribulose 5-phosphate + H(+) = (1S,2R)-1-C-(indol-3-yl)glycerol 3-phosphate + CO2 + H2O [RHEA:23476]
  Evidence for the pathway: by sequence model
Step 5 of 5: Tryptophan synthase alpha chain, gene trpA (MAB_2643c), UniProt B1MBV2, EC 4.2.1.20
  (1S,2R)-1-C-(indol-3-yl)glycerol 3-phosphate + L-serine = D-glyceraldehyde 3-phosphate + L-tryptophan + H2O [RHEA:10532]
  Evidence for the pathway: by sequence model
